# Serine palmitoyltransferase 3 (gene SPTLC3, UniProt Q9NUV7, HMDBP08974, locus 20p12.1); also called LCB 3, LCB2b, Long chain base biosynthesis protein 2b, Long chain base biosynthesis protein 3, SPT 3, Serine-palmitoyl-CoA transferase 3

Organism: Homo sapiens
Type: enzyme
EC: 2.3.1.50
Location: Endoplasmic reticulum membrane; Single-pass membrane protein
General function: Involved in transferase activity
Specific function: Serine palmitoyltransferase (SPT). The heterodimer formed with LCB1/SPTLC1 constitutes the catalytic core. The composition of the serine palmitoyltransferase (SPT) complex determines the substrate preference. The SPTLC1-SPTLC3-SPTSSA isozyme uses both C14-CoA and C16-CoA as substrates, while the SPTLC1-SPTLC3-SPTSSB has the ability to use a broader range of acyl-CoAs without apparent preference.
Domains: Aminotran_1_2 (PF00155)

## Reactions
reaction R01281 (experimental data)

## Pathways
sphingolipid metabolism

## Associated metabolites
Pyridoxal 5'-phosphate; L-Serine; Palmityl-CoA; Coenzyme A; 3-Dehydrosphinganine; Carbon dioxide

## Gene Ontology
Biological process: sphingoid biosynthetic process; phospholipid metabolic process; small molecule metabolic process
Cellular component: serine C-palmitoyltransferase complex; integral to membrane
Function: transferase activity, transferring nitrogenous groups; transferase activity; cofactor binding; catalytic activity; binding; pyridoxal phosphate binding
Molecular function: serine C-palmitoyltransferase activity; pyridoxal phosphate binding
Process: metabolic process; biosynthetic process

## References
PMID 14702039, PMID 15489334, PMID 11780052, PMID 17023427, PMID 19416851